Caption: Model adapted from , . The β-oxidation pathway is exclusively peroxisomal. The localization of the specific enzymes of the glyoxylate cycle (Icl1p and Mls1p) is susceptible to variations according to the species (i. e. Icl1p is peroxisomal in C. albicans and cytoplasmic in S. cerevisiae). Mls1p: Malate synthase. CAT: carnitine acetyl-transferase.
Paper: A Fox2-Dependent Fatty Acid ß-Oxidation Pathway Coexists Both in Peroxisomes and Mitochondria of the Ascomycete Yeast Candida lusitaniae . Frédéric Gabriel, et al. PLoS One. 2014;9(12):e114531. PMC4259357, F1
Pathway figure: A Fox2-Dependent Fatty Acid ß-Oxidation Pathway Coexists Both in Peroxisomes and Mitochondria of the Ascomycete Yeast Candida lusitaniae
